Pathway figure: Regulation of Mcl-1 and Snail by AKT, ERK, and IKK signaling pathway
Paper: Regulation of Ubiquitination-Mediated Protein Degradation by Survival Kinases in Cancer. Hirohito Yamaguchi, et al. Front Oncol. 2012;2:15. PMC3355968, F2
Text mining of the figure suggests these Homo sapiens genes: GSK3B, PIN1, CSN2

Caption: Regulation of Mcl-1 and Snail by AKT, ERK, and IKK signaling pathway. (A) AKT and ERK phosphorylates GSK3β and inhibit it. GSK3β phosphorylates Mcl-1 and induces its ubiquitination and subsequent degradation via β-TrCP, Mule, and/or FBW7. ERK also directly phosphorylates Mcl-1, and phosphorylated Mcl-1 interacts with Pin1, resulting in its stabilization. The IKK–NF-κB pathway also contributes to Mcl-1 upregulation but the mechanisms are uncertain. (B) AKT and ERK phosphorylates GSK3β and inhibit it. GSK3β phosphorylates Snail and induces its nuclear exclusion, ubiquitination and subsequent degradation via β-TrCP. ERK also upregulates Snail transcription via AP-1 transcription factor. The IKK–NF-κB pathway inhibits Snail via upregulation of CSN2, which interferes with the GSK3–Snail interaction and ubiquitination of Snail.
